Regulon: PipR regulon
Species: Streptococcus pneumoniae TIGR4
Database: RegPrecise 3
Biological process: Phage infection protein
Regulator family: TetR
Regulator locus tag: SP_2234
Regulog: PipR - Streptococcaceae
Regulator type: Transcription factor
Size: 2 genes in 2 operons
Method: comparative genomics reconstruction; positions are relative to the first gene's start codon

Regulated operons:
- pipR. Sites: TTTAAACATATTGTCTAAA at -115 (score 5.9); TTTAGACATATAGTCTAAT at -38 (score 5.5). Genes: pipR (SP_2234): Transcriptional regulator, TetR family.
- pip. Sites: ATTAGACTATATGTCTAAA at -159 (score 5.5); TTTAGACAATATGTTTAAA at -82 (score 5.9). Genes: pip (SP_2233): Phage infection protein.
